MNXR206438: reaction in the MetaNetX namespace

Reaction: hydrogencarbonate (MNXM1094693) [side 1] + 5-trans Prostaglandin D2 (MNXM1119322) [side 2] = hydrogencarbonate (MNXM1094693) [side 2] + 5-trans Prostaglandin D2 (MNXM1119322) [side 1]
Mass and charge balanced. Transport between compartments.
Compounds:
- hydrogencarbonate (MNXM1094693; chebi:17544), CHO3, charge -1, SMILES [H]OC(=O)[O-]
- 5-trans Prostaglandin D2 (MNXM1119322; chebi:156156), C20H32O5, charge 0, SMILES CCCCC[C@H](O)/C=C/[C@H]1C(=O)C[C@H](O)[C@@H]1C/C=C/CCCC(=O)O

The same reaction in each source database:
- VMH PROSTGD2t: Bicarbonate [cytosol] + prostaglandin D2(1-) [extracellular] => Bicarbonate [extracellular] + prostaglandin D2(1-) [cytosol]
